Reaction: H2O + D-Fructose 2,6-bisphosphate <-> Phosphate + beta-D-Fructose 2-phosphate (SABIO-RK)